Organism: Homo sapiens

Receptors in cell-cell communication lists:
1. ENG (Endoglin): listed by Cellinker (via LIANA), LIANA consensus

Ligand: SCEL
Protein name: Sciellin